Fisher2006_NFAT_Activation (BioModels BIOMD0000000123)

Organism: Mammalia
Publication: PMID 17031595
Annotated as: GO:0033173, KEGG hsa04660, GO:0002709

The model reproduces the kinetics of the nuclear factor of activated cells (NFAT) as depicted in Figure 3a of the paper. Model was successfully tested on Jarnac and MathSBML

Compartments: cytosol (size 2.69e-13) GO:0005829; nucleus (size 1.13e-13) GO:0005634

Species
- Calcium in Nucleus: symbol Ca_Nuc; in nucleus; initial 1; CHEBI:29108; KEGG C00076
- Calcium in Cytosol: symbol Ca_Cyt; in cytosol; initial 1; CHEBI:29108; KEGG C00076
- NFAT_Nuc: in nucleus; initial 0.0005219; UniProt O94916 NFAT5
- Active Calcineurin in nucleus: symbol Act_C_Nuc; in nucleus; initial 5.05e-05; GO:0005955; UniProt P16298 PPP3CB
- Phosphorylated NFAT in nucleus: symbol NFAT_Pi_Nuc; in nucleus; initial 0.0002272; UniProt O94916 NFAT5
- NFAT Calcineurin complex in nucleus: symbol NFAT_Act_C_Nuc; in nucleus; initial 0.0009477; UniProt O94916 NFAT5; UniProt P16298 PPP3CB; GO:0005955
- Phosphorylated NFAT Calcineurin complex in nucleus: symbol NFAT_Pi_Act_C_Nuc; in nucleus; initial 2.5e-06; UniProt O94916 NFAT5; UniProt P16298 PPP3CB; GO:0005955
- Inactive Calcineurin in nucleus: symbol Inact_C_Nuc; in nucleus; initial 0.049198; GO:0005955; UniProt P16298 PPP3CB
- NFAT_Cyt: in cytosol; initial 0.0001101; UniProt O94916 NFAT5
- Active Calcineurin in cytosol: symbol Act_C_Cyt; in cytosol; initial 9.1e-06; GO:0005955; UniProt P16298 PPP3CB
- Phosphorylated NFAT in cytosol: symbol NFAT_Pi_Cyt; in cytosol; initial 0.0094397; UniProt O94916 NFAT5
- NFAT Calcineurin complex in cytosol: symbol NFAT_Act_C_Cyt; in cytosol; initial 6.1e-06; UniProt O94916 NFAT5; UniProt P16298 PPP3CB; GO:0005955
- Phosphorylated NFAT Calcineurin complex in cytosol: symbol NFAT_Pi_Act_C_Cyt; in cytosol; initial 2.2e-06; UniProt O94916 NFAT5; UniProt P16298 PPP3CB; GO:0005955
- Inactive Calcineurin in cytosol: symbol Inact_C_Cyt; in cytosol; initial 0.0097108; GO:0005955; UniProt P16298 PPP3CB

Reactions
1. Calcineurin dpdnt NFAT dephosphorylation: Phosphorylated NFAT in nucleus + Active Calcineurin in nucleus <=> Active Calcineurin in nucleus + NFAT_Nuc
   rate = nucleus * (k1 * NFAT_Pi_Nuc - k2 * NFAT_Nuc)
   EC 3.1.3.16, GO:0004722, GO:0004723, KEGG R00164
2. NFAT Calcineurin complex formation: Active Calcineurin in nucleus + NFAT_Nuc <=> NFAT Calcineurin complex in nucleus
   rate = nucleus * (k16 * NFAT_Nuc * Act_C_Nuc - k15 * NFAT_Act_C_Nuc)
   GO:0051525
3. NFAT transport: NFAT_Nuc <=> NFAT_Cyt
   rate = nucleus * k18 * NFAT_Nuc - cytosol * k17 * NFAT_Cyt
   GO:0051532
4. Active Calcineurin transport: Active Calcineurin in nucleus <=> Active Calcineurin in cytosol
   rate = nucleus * k6 * Act_C_Nuc - cytosol * k5 * Act_C_Cyt
   GO:0015031
5. NFAT Calcineurin complex phosphorylation: NFAT Calcineurin complex in nucleus <=> Phosphorylated NFAT Calcineurin complex in nucleus
   rate = nucleus * (k14 * NFAT_Act_C_Nuc - k13 * NFAT_Pi_Act_C_Nuc)
   GO:0006468
6. Phosphorylated NFAT Calcineurin complex disassembly: Phosphorylated NFAT Calcineurin complex in nucleus <=> Active Calcineurin in nucleus + Phosphorylated NFAT in nucleus
   rate = nucleus * (k12 * NFAT_Pi_Act_C_Nuc - k11 * NFAT_Pi_Nuc * Act_C_Nuc)
   GO:0043624
7. NFAT Calcineurin complex transport: NFAT Calcineurin complex in nucleus <=> NFAT Calcineurin complex in cytosol
   rate = nucleus * k10 * NFAT_Act_C_Nuc - cytosol * k9 * NFAT_Act_C_Cyt
   GO:0051532
8. NFAT Calcineurin complex phosphorylation: NFAT Calcineurin complex in cytosol <=> Phosphorylated NFAT Calcineurin complex in cytosol
   rate = cytosol * (k14 * NFAT_Act_C_Cyt - k13 * NFAT_Pi_Act_C_Cyt)
   GO:0006468
9. Phosphorylated NFAT Calcineurin complex disassembly: Phosphorylated NFAT Calcineurin complex in cytosol <=> Active Calcineurin in cytosol + Phosphorylated NFAT in cytosol
   rate = cytosol * (k12 * NFAT_Pi_Act_C_Cyt - k11 * NFAT_Pi_Cyt * Act_C_Cyt)
   GO:0043624
10. Phosphorylated NFAT transport: Phosphorylated NFAT in cytosol <=> Phosphorylated NFAT in nucleus
   rate = cytosol * k3 * NFAT_Pi_Cyt - nucleus * k4 * NFAT_Pi_Nuc
   GO:0051533
11. NFAT Calcineurin complex disassembly: NFAT Calcineurin complex in cytosol <=> Active Calcineurin in cytosol + NFAT_Cyt
   rate = cytosol * (k15 * NFAT_Act_C_Cyt - k16 * NFAT_Cyt * Act_C_Cyt)
   GO:0043624
12. Phosphorylated NFAT Calcineurin complex transport: Phosphorylated NFAT Calcineurin complex in cytosol <=> Phosphorylated NFAT Calcineurin complex in nucleus
   rate = cytosol * k7 * NFAT_Pi_Act_C_Cyt - nucleus * k8 * NFAT_Pi_Act_C_Nuc
   GO:0051533
13. Calcineurin dpdnt NFAT dephosphorylation: Phosphorylated NFAT in cytosol + Active Calcineurin in cytosol <=> Active Calcineurin in cytosol + NFAT_Cyt
   rate = cytosol * (k1 * NFAT_Pi_Cyt - k2 * NFAT_Cyt)
   EC 3.1.3.16, GO:0004722, GO:0004723
14. Calcineurin activation: 3 Calcium in Cytosol + Inactive Calcineurin in cytosol <=> Active Calcineurin in cytosol
   rate = cytosol * (k19 * Inact_C_Cyt * Ca_Cyt^3 - k20 * Act_C_Cyt)
   GO:0005509
15. Calcineurin activation: 3 Calcium in Nucleus + Inactive Calcineurin in nucleus <=> Active Calcineurin in nucleus
   rate = nucleus * (k19 * Inact_C_Nuc * Ca_Nuc^3 - k20 * Act_C_Nuc)
   GO:0005509
16. Inactive Calcineurin transport: Inactive Calcineurin in cytosol <=> Inactive Calcineurin in nucleus
   rate = cytosol * k5 * Inact_C_Cyt - nucleus * k6 * Inact_C_Nuc
   GO:0015031
17. Calcium transport: Calcium in Cytosol <=> Calcium in Nucleus
   rate = cytosol * k21 * Ca_Cyt - nucleus * k22 * Ca_Nuc
   GO:0006816

Parameters
k1 = 2.56e-05; k2 = 0.00256; k16 = 6.63; k15 = 0.00168; k18 = 0.00096; k17 = 0.0015; k6 = 0.00092; k5 = 0.0019; k14 = 0.00256; k13 = 0.5; k12 = 0.00168; k11 = 6.63
k10 = 0.005; k9 = 0.5; k3 = 0.005; k4 = 0.5; k7 = 0.005; k8 = 0.5; k19 = 1; k20 = 1; k21 = 0.21; k22 = 0.5